Organism: Mus musculus
Source: miRTarBase
Content: experimentally tested microRNA to target interactions; genes are those of the organism named

Weak evidence from HITS-CLIP聽, PMID 24038734 (1):
- Fhl2 (four and a half LIM domains 2)

microRNA: hsa-miR-5010-3p
